Influenza Infection (SBML model, repository COVID-19-Causal-Reasoning/InfluenzaSBMLdemo) (part 3 of 4)

For centuries influenza epidemics have plagued man; with influenza probably being the disease described by Hippocrates in 412 BC. Today it remains a major cause of morbidity and mortality worldwide with large segments of the human population affected every year. Many animal species can be infected by influenza viruses, often with catastrophic consequences. An influenza pandemic is a continuing global level threat. The 1918 influenza pandemic is a modern example of how devastating such an event could be with an estimated 50 million deaths worldwide. Influenza viruses belong to the family of Orthomyxoviridae; viruses with segmented RNA genomes that are negative sense and single-stranded (Baltimore 1971). Influenza virus strains are named according to their type (A, B, or C), the species from which the virus was isolated (omitted if human), location of isolate, the number of the isolate, the year of isolation, and in the case of influenza A viruses, the hemagglutinin (H) and neuraminidase (N) subtype. For example, the virus of H5N1 subtype isolated from chickens in Hong Kong in 1997 is: influenza A/chicken/Hong Kong/220/97(H5N1) virus. Currently 16 different hemagglutinin (H1 to H16) subtypes and 9 different neuraminidase (N1 to N9) subtypes are known for influenza A viruses. Most human disease is due to influenza viruses of the A type. The events of influenza infection have been annotated in Reactome primarily use protein and genome references to the Influenza A virus A/Puerto Rico/8/1934 H1N1 strain. The influenza virus particle initially associates with a human host cell by binding to sialic acid receptors on the host cell surface. Sialic acids are found on many vertebrate cells and numerous viruses make use of this ubiquitous receptor. The bound virus is endocytosed by one of four distinct mechanisms. Once endocytosed the low endosomal pH sets in motion a number of steps that lead to viral membrane fusion mediated by the viral hemagglutinin (HA) protein, and the eventual release of the uncoated viral ribonucleoprotein complex into the cytosol of the host cell. The ribonucleoprotein complex is transported through the nuclear pore into the nucleus. Once in the nucleus, the incoming negative-sense viral RNA (vRNA) is transcribed into messenger RNA (mRNA) by a primer-dependent mechanism. Replication occurs via a two step process. A full-length complementary RNA (cRNA), a positive-sense copy of the vRNA, is first made and this in turn is used as a template to produce more vRNA. The viral proteins are expressed and processed and eventually assemble with vRNAs at what will become the budding sites on the host cell membrane. The viral protein and ribonucleoprotein complexes are assembled into complete viral particles and bud from the host cell, enveloped in the host cell's membrane. Infection of a human host cell with influenza virus triggers an array of defensive host processes. This coevolution has driven the development of host processes that interfere with viral replication, notably the production of type I interferon. At the some time the virus counters these responses with the viral NS1 protein playing a central role in the viral response to the host cells defense.

18. NP binds vRNA: vRNA (genomic) [nucleoplasm] [nucleoplasm] + 24 NP [nucleoplasm] [nucleoplasm] => vRNA (Genomic):NP Complex [nucleoplasm] [nucleoplasm]
   Viral genomic RNA (vRNA) and complementary RNA (cRNA) are likely bound by the influenza nucleoprotein (NP) immediately upon synthesis. Although two nuclear localization signals have been mapped in the NP, an unconventional N-terminal NLS and a bipartite NLS within amino acids 198-216 (Wang, 1997; Neumann, 1997; Ozawa, 2007), the crystal structure of the NP suggests that only the unconventional NLS is exposed and can be used as a functional NLS (Ye, 2006). This unconvenetional NLS interacts with importins alpha-1 and -2 (Cros et al., 2005; Wang et al., 1997; Buolo et al., 2006). The three-dimensional structure of NP has revealed that NP molecules associate as a trimer, interacting through beta-sheets b5, b6, and b7 in the C-terminal domain of the protein; the viral RNA likely wraps around t
19. Viral Polymerase Assembly: PA [nucleoplasm] [nucleoplasm] + PB2 [nucleoplasm] [nucleoplasm] + PB1 [nucleoplasm] [nucleoplasm] => Viral Polymerase [nucleoplasm] [nucleoplasm]
   stimulators: HSP90AA1 [cytosol] [cytosol], IPO5 [nucleoplasm] [nucleoplasm]
   The mature ternary influenza viral polymerase complex consists of PB1, PB2, and PA. The N-terminus of PB1 (residues 1-48) interacts with PB2, and amino acids 506-659 in PB1 interact with the PA subunit (Gonzalez, 1996; Perez, 2001). Although monomeric PB1, PB2 and PA, as well as PB1-PB2 and PB1-PA dimers are likely to exist in infected cells, it is believed that most of the polymerase proteins are assembled into the trimeric PB1-PB2-PA complex (Detjen, 1987). Newly synthesized subunits of the polymerase are imported into the nucleus through nuclear localization signals (NLS), which interact with cellular importin family proteins (Jones, 1986; Buolo, 2006). Importin beta-3 (Ran binding protein 5) facilitates nuclear import of PB1 and a PB1-PA dimer (Deng, 2006); coexpression of PA with PB1
20. vRNA Extension: Initiated cRNA-vRNA Complex [nucleoplasm] [nucleoplasm] + NTP [nucleoplasm] [nucleoplasm] + 24 NP [nucleoplasm] [nucleoplasm] => Influenza cRNA (complete) [nucleoplasm] [nucleoplasm] + cRNP [nucleoplasm] [nucleoplasm] + vRNA (Genomic):NP Complex [nucleoplasm] [nucleoplasm] + Viral Polymerase [nucleoplasm] [nucleoplasm]
   catalyst: Viral Polymerase [nucleoplasm] [nucleoplasm]
   EC 2.7.7.48
   vRNA is synthesized from the complementary cRNA strand by the trimeric polymerase complex, and bound by free NP protein (Honda, 1988; Mikulasova, 2000; Neumann, 2004). The PB1 subunit, with PA, catalyzes extension (Nakagawa, 1996). The cRNA is released.
21. Initiation of vRNA Synthesis: cRNP [nucleoplasm] [nucleoplasm] + Viral Polymerase [nucleoplasm] [nucleoplasm] => Initiated cRNA-vRNA Complex [nucleoplasm] [nucleoplasm]
   catalyst: Viral Polymerase [nucleoplasm] [nucleoplasm]
   EC 2.7.7.48
   Initiation of synthesis of the viral genomic RNA (vRNA) is thought to require hairpin (or panhandle/corkscrew) RNA loop structures formed by both the 5' and 3' ends of the cRNA (Pritlove, 1995; Crow, 2004; Park, 2003; Deng, 2006). The cRNA promoter has a similar structure to the vRNA promoter, but slight sequence differences are believed to result in a stronger cRNA promoter. As with the vRNA promoter, the polymerase is thought to first bind to the 5' end of the cRNA, then to the 3' end, and subsequently initiate RNA synthesis.
22. Binding of NS1 to dsRNA: NS1 dimer [cytosol] [cytosol] + Influenza A dsRNA intermediate form [cytosol] [cytosol] => NS1:viral dsRNA Complex [cytosol] [cytosol]
   The ability of viral non-structural protein 1 (NS1) to sequester dsRNA is believed to be one of the primary mechanisms by which NS1 prevents activation of downstream anti-viral signaling pathways.
23. Binding of NS1 to poly(A)-binding protein II (PABII): NS1 Homodimer [nucleoplasm] [nucleoplasm] + PABPN1 [nucleoplasm] [nucleoplasm] => NS1:PAB II Complex [nucleoplasm] [nucleoplasm]
   The influenza virus non-structural protein 1 (NS1) binds to the host cell's poly(A)-binding protein II (PABII) thus preventing PABII from properly extending the poly-A tail of pre-mRNA within the host cell nucleus. These pre-mRNAs are then prevented from exiting the nucleus.
24. Binding of NS1 to cleavage and host polyadenylation specificity factor (CPSF): NS1 Homodimer [nucleoplasm] [nucleoplasm] + CPSF4 [nucleoplasm] [nucleoplasm] => CPSF:NS1 Complex [nucleoplasm] [nucleoplasm]
   Influenza virus's non-structural protein (NS1) binds to the host cell's cleavage and host polyadenylation specificity factor (CPSF), inhibiting the ability of CPSF to bind to pre-mRNAs and thus preventing efficient 3' end processing and export of host cell mRNAs out of the nucleus.
25. Binding of NS1 to PKR: EIF2AK2 [cytosol] [cytosol] + NS1 dimer [cytosol] [cytosol] => NS1 Homodimer:PKR Complex [cytosol] [cytosol]
   Influenza virus inhibits the host double-stranded-RNA-activated protein kinase (PKR) by a couple of mechanisms. One of those steps is the direct binding of PKR by the viral non-structural protein NS1.
26. Translocation of Influenza A virus nonstructural protein 1 (NS1A) into the nucleus: Importin [cytosol] [cytosol] + NS1 dimer [cytosol] [cytosol] => NS1 homodimer:Importin [nucleoplasm] [nucleoplasm]
   catalyst: Nuclear Pore Complex (NPC) [nuclear envelope] [nuclear envelope]
   inhibitor: ISGylated NS1 [cytosol] [cytosol]
   Influenza A virus nonstructural protein 1 (NS1A) is a multifunctional protein that exists as a dimer and is involved in the inhibition of host cell antiviral pre-mRNA processing and counteracts host cell antiviral responses. Unlike most other RNA viruses, influenza viruses replicate in the nucleus of the host cells. NS1A protein carries two nuclear localization signal (NLS) elements and these sequence elements are recognized by importin-alpha/beta. In the cytoplasm NS1A binds to importin-alpha/beta and these protein complexes are then translocated into the nucleus through the nuclear pore complex (NPC). Note:Reactions directly involving interactions of human host proteins with foreign ones are highlighted in red.
27. Release of NS1 homodimer: NS1 homodimer:Importin [nucleoplasm] [nucleoplasm] => NS1 Homodimer [nucleoplasm] [nucleoplasm] + Importin [nucleoplasm] [nucleoplasm]
   Once the NS1 homodimer is imported into the nucleus, the importin complex releases the NS1 homodimer.
28. NA activation of TGF-beta: Large latent complex of TGFB1 [plasma membrane] [plasma membrane] => Dimeric TGFB1 [extracellular region] [extracellular region]
   catalyst: NA [extracellular region] [extracellular region]
   Influenza A virus induces apoptosis in a variety of ways including by activation of host TGF-beta by viral neuraminidase (NA).
29. PB1-F2 binds to the mitochondrial adenine nucleotide translocator 3 ANT3, inducing apoptosis: PB1-F2 [mitochondrial intermembrane space] [mitochondrial intermembrane space] + SLC25A6 [mitochondrial inner membrane] [mitochondrial inner membrane] => PB1-F2: ANT 3 Complex [mitochondrial inner membrane] [mitochondrial inner membrane]
   Influenza A virus induces apoptosis in a variety of ways including binding of viral PB1-F2 to host mitochondrial adenine nucleotide translocator 3 (ANT3).
30. Concerted hemagglutinin pore formation: Influenza A Viral Particle Docked At The Endocytic Vesicle Membrane [endocytic vesicle membrane] [endocytic vesicle membrane] => Influenza A Viral Particle Docked At The Endocytic Vesicle Membrane With An Open Pore [endocytic vesicle membrane] [endocytic vesicle membrane]
   The concerted structural change of several hemagglutinin molecules opens a pore through which the viral RNP will be able to pass into the host cell cytosol.
31. Conformation change in hemagglutinin freeing the fusion peptide of HA2: Influenza A Viral Particle [endosome lumen] [endosome lumen] => Influenza A Viral Particle With A Fusion Competent HA2 [endosome lumen] [endosome lumen]
   The low pH of the endosome causes the viral HA (hemagglutinin) to undergo a structural change which frees the fusion peptide of its HA2 subunit.
32. Fusion of the influenza virion HA2 protein transmembrane domain to the host cell endosome membrane: Influenza A Viral Particle With A Fusion Competent HA2 [endosome lumen] [endosome lumen] => Influenza A Viral Particle Docked At The Endocytic Vesicle Membrane [endocytic vesicle membrane] [endocytic vesicle membrane]
   The fusion peptide of its HA2 subunit interacts with the endosome membrane. The transmembrane domain of the HA2 is inserted into the viral membrane and the fusion peptide is inserted into the endosomal membrane. In the acidic pH structure of HA the two ends of the HA complex are in juxtaposition.
33. Ribonucleoprotein release from M1 proteins: Acidified Influenza A Viral Particle Docked At The Endocytic Vesicle Membrane With An Open Pore [endocytic vesicle membrane] [endocytic vesicle membrane] => 165 NEP/NS2 [endocytic vesicle membrane] [endocytic vesicle membrane] + H+ [cytosol] [cytosol] + Influenza A Viral Envelope Inserted Into The Endocytic Vesicle Membrane [endocytic vesicle membrane] [endocytic vesicle membrane] + Ribonucleoprotein (RNP) Complex [cytosol] [cytosol] + 3000 M1 [endocytic vesicle membrane] [endocytic vesicle membrane]
   The influx of H+ ions into the virion disrupts protein-protein interactions, resulting in the release of the viral RNP from the viral matrix (M1) protein. The uncoating process is complete with the appearance of free RNP complexes in the cytosol.
34. Virion-associated M2 protein mediated ion infusion: Influenza A Viral Particle Docked At The Endocytic Vesicle Membrane With An Open Pore [endocytic vesicle membrane] [endocytic vesicle membrane] + H+ [endosome lumen] [endosome lumen] => Acidified Influenza A Viral Particle Docked At The Endocytic Vesicle Membrane With An Open Pore [endocytic vesicle membrane] [endocytic vesicle membrane]
   catalyst: Influenza A Viral Particle Docked At The Endocytic Vesicle Membrane With An Open Pore [endocytic vesicle membrane] [endocytic vesicle membrane]
   EC 7
   The uncoating of influenza viruses in endosomes is blocked by changes in pH caused by weak bases (e.g. ammonium chloride and chloroquine) or ionophores (e.g. monensin). Effective uncoating is also dependent on the presence of the viral M2 ion channel protein. Early on it was recognized that amantadine and rimantadine inhibit replication immediately following virus infection. Later it was found that the virus-associated M2 protein allows the influx of H+ ions from the endosome into the virion. This disrupts protein-protein interactions, resulting in the release of viral RNP free of the viral matrix (M1) protein. Amantadine and rimantadine have been shown to block the ion channel activity of the M2 protein and thus uncoating.
35. Docking and transport of the RNP:Karyopherin complex through the nuclear pore: RNP:Karyopherin alpha:Karyopherin beta complex [cytosol] [cytosol] => RNP:Karyopherin alpha:Karyopherin beta complex [nucleoplasm] [nucleoplasm]
   stimulator: Nuclear Pore Complex (NPC) [nuclear envelope] [nuclear envelope]
   These RNPs (10-20nm wide) are too large to passively diffuse into the nucleus and therefore, once released from an incoming particle they must rely on the active import mechanism of the host cell nuclear pore complex (NPC). Once the RNP heterodimeric karyopherin complex docks at the NPC, it is transported into the nucleus.
36. Release of the RNP into the host cell nucleus: RNP:Karyopherin alpha:Karyopherin beta complex [nucleoplasm] [nucleoplasm] => Ribonucleoprotein (RNP) Complex [nucleoplasm] [nucleoplasm] + KPNB1 [nucleoplasm] [nucleoplasm] + KPNA1 [nucleoplasm] [nucleoplasm]
   Once the viral RNP and heterodimeric karyopherin complex has been transported into the nucleus the RNP dissasociates from the heterodimeric karyopherins.
37. Recognition of the Nuclear Localization Signal (NLS) by a Karyopherin Alpha Family Protein: KPNA1 [cytosol] [cytosol] + Ribonucleoprotein (RNP) Complex [cytosol] [cytosol] => RNP Complex:Karyopherin alpha [cytosol] [cytosol]
   The eight influenza virus genome segments never exist as naked RNA but are associated with four viral proteins to form viral ribonucleoprotein complexes (vRNPs). The major viral protein in the RNP complex is the nucleocapsid protein (NP), which coats the RNA. The remaining proteins PB1, PB2 and PA bind to the partially complementary ends of the viral RNA, creating the distinctive panhandle structure. The influenza viral NP behaves like a nuclear localization sequence (NLS) containing protein. The RNP docks at the nuclear envelope only in the presence of the heterodimeric karyopherin alpha and beta complex. Here karyopherin alpha recognizes the RNP.
38. Recruitment of Karyopherin Beta to form a Trimeric Complex: KPNB1 [cytosol] [cytosol] + RNP Complex:Karyopherin alpha [cytosol] [cytosol] => RNP:Karyopherin alpha:Karyopherin beta complex [cytosol] [cytosol]
   The eight influenza virus genome segments are associated with four viral proteins to form viral ribonucleoprotein complexes (vRNPs). The major viral protein in the RNP complex is the nucleocapsid protein (NP), which coats the RNA. The remaining proteins PB1, PB2 and PA bind to the partially complementary ends of the viral RNA. The influenza viral NP behaves like a nuclear localization sequence (NLS) containing protein. The RNP docks at the nuclear envelope only in the presence of the heterodimeric karyopherin alpha and beta complex. Once the NLS is recognized by karyopherin alpha the karyopherin beta subunit joins the complex.
39. Neuraminidase enzymatic release from sialic acid: Sialic Acid Bound Influenza A Viral Particle [plasma membrane] [plasma membrane] (species_195945) => Influenza A Viral Particle [extracellular region] [extracellular region]
   catalyst: NA [extracellular region] [extracellular region]
   EC 3.2.1.18
   The release of influenza virus particles after seperation of the virus and infected cell membrane is an active process. During the budding process, HA on the surface of the newly budding virion binds to cell surface molecules containing sialic acid residues as seen during attachment. The NA glycoproteins neuraminidase activity is essential to cleave the link between the HA and sialic acid on the surface of the host cell from which the budding virus is emeging from. Thus the NA mediated cleavage of sialic acid residues terminally linked to glycoproteins and glycolipids is the final step in releasing the virus particle from the host cell. This essential role of NA in release of virus particle has been demonstrated with the use of NA inhibitors (Palese, 1976; Luo, 1999; Garman, 2004), ts NA m
40. Membrane fusion: SA [plasma membrane] [plasma membrane] + Intracellular assembly complex [plasma membrane] [plasma membrane] + Host Derived Lipid Bilayer Membrane Rich In Sphingolipids And Cholesterol [plasma membrane] [plasma membrane] => Sialic Acid Bound Influenza A Viral Particle [plasma membrane] [plasma membrane] (species_195945)
   The final step in the budding process is the fusion of the lipid membrane surrounding the virion core, producing an extracellular enveloped virus particle (Nayak et al. 2004).
41. Association with M1 at cell membrane: 157 NEP/NS2 [cytosol] [cytosol] + 37 PA [cytosol] [cytosol] + 976 NP [plasma membrane] [plasma membrane] + 500 Glycosylated, palmitylated and folded HA trimer [plasma membrane] [plasma membrane] + 37 PB2 [cytosol] [cytosol] + 60 palmitylated M2 Tetramer [plasma membrane] [plasma membrane] + 37 PB1 [cytosol] [cytosol] + 2992 M1 [cytosol] [cytosol] + 100 Gycosylated NA Tetramer [plasma membrane] [plasma membrane] + RNP pre-assembly complex [cytosol] [cytosol] => Intracellular assembly complex [plasma membrane] [plasma membrane]
   As influenza viruses bud from the plasma membrane of infected cells, complete virions are not seen inside cells. In polarized epithelial cells, assembly and budding of influenza occurs from the apical plasma membrane (Schmitt, 2004). For efficient assembly, all virion components must accumulate at the budding site, and it is believed that the viral glycoprotein accumulation determines the site of virus assembly and budding (Nayak, 2004). M1 is thought to be the bridge between the envelope glycoproteins and the RNPs for assembly (Schmitt, 2004). M2 is also required, because if it is not present RNPs are not packaged into budding virions (McCown, 2005), however it role is not known.
42. RNP association: Segment 8 RNP [cytosol] [cytosol] + Segment 5 RNP [cytosol] [cytosol] + Segment 2 RNP [cytosol] [cytosol] + Segment 1 RNP [cytosol] [cytosol] + Segment 6 RNP [cytosol] [cytosol] + Segment 4 RNP [cytosol] [cytosol] + Segment 3 RNP [cytosol] [cytosol] + Segment 7 RNP [cytosol] [cytosol] => RNP pre-assembly complex [cytosol] [cytosol]
   The random incorporation model as its name suggests proposes that there is no selection at all on which vRNPs are packaged. It is assumed that each vRNP has equal probability of being packaged, and that if enough vRNPS are packaged a particular percentage of budding virions will receive at least one copy of each genome segment. This model is supported by evidence that infectious virions may possess more than eight vRNPs assuring the presence of a full complement of eight vRNPs in a significant percentage of virus particles. Mathematical analysis of packaging suggested that twelve RNA segments would need to be packaged in order to obtain approximately 10% of virus particles that are fully infectious (Enami, 1991), a number that is compatible with experimental data (Donald, 1954). Due to the
43. Assembly of M2 tetramers: 4 M2 [endoplasmic reticulum membrane] [endoplasmic reticulum membrane] => M2 Tetramer [endoplasmic reticulum membrane] [endoplasmic reticulum membrane]
   The M2 from influenza A virus is a 97-residue protein with a single transmembrane helix that associates to form a tetramer in the endoplasmic reticulum (Salom et al, 2000). A 15-20-residue segment C-terminal to the membrane-spanning region has been postulated to aid in the stabilization of the tetrameric assembly (Kochendoerfer et al 1999).
44. Glycosylation and Folding of HA: HA [endoplasmic reticulum membrane] [endoplasmic reticulum membrane] => Glycosylated and folded HA [endoplasmic reticulum membrane] [endoplasmic reticulum membrane]
   stimulators: CANX [endoplasmic reticulum lumen] [endoplasmic reticulum lumen], CALR [endoplasmic reticulum lumen] [endoplasmic reticulum lumen]
   The ectodomain of HA is translocated into the ER lumen, where it undergoes a series of folding events mediated by the formation of disulfide bonds and glycosylation reactions. The formation of a discrete intermediate species of highly folded monomeric protein preceeds trimerisation. The folding process is efficient and rapid, with greater than 90% of the protein trafficked to the golgi apparatus; and mature HA0 subunits appearing in a matter of a few minutes. Calnexin and calreticulin have been identified as cellular lectins which interact transiently with newly synthesized HA by attaching to partially trimmed N-linked oligosaccharides (Herbert et al., 1997), facilitating correct folding of the HA molecule.
45. Fusion of vesicle containing the HA trimer, NA tetramer and M2 tetramer to the Golgi apparatus: Glycosylated and folded HA trimer [endocytic vesicle membrane] [endocytic vesicle membrane] + Glycosylated NA Tetramer [endocytic vesicle membrane] [endocytic vesicle membrane] + M2 Tetramer [endocytic vesicle membrane] [endocytic vesicle membrane] => Glycosylated NA Tetramer [Golgi membrane] [Golgi membrane] + M2 Tetramer [Golgi membrane] [Golgi membrane] + Glycosylated and folded HA trimer [Golgi membrane] [Golgi membrane]
   Once the tranport vesicle arrives at the golgi apparatus, it docks and dumps its contents into the golgi lumen.
46. Budding of vesicle with the HA trimer, NA tetramer and M2 tetramer from the endoplasmic reticulum into the cytosol: Glycosylated NA Tetramer [endoplasmic reticulum membrane] [endoplasmic reticulum membrane] + Glycosylated and folded HA trimer [endoplasmic reticulum membrane] [endoplasmic reticulum membrane] + M2 Tetramer [endoplasmic reticulum membrane] [endoplasmic reticulum membrane] => Glycosylated and folded HA trimer [endocytic vesicle membrane] [endocytic vesicle membrane] + Glycosylated NA Tetramer [endocytic vesicle membrane] [endocytic vesicle membrane] + M2 Tetramer [endocytic vesicle membrane] [endocytic vesicle membrane]
   Viral proteins are packaged into a golgi apparatus bound transport vesicle.
47. Trimerization of HA: 3 Glycosylated and folded HA [endoplasmic reticulum membrane] [endoplasmic reticulum membrane] => Glycosylated and folded HA trimer [endoplasmic reticulum membrane] [endoplasmic reticulum membrane]
   Trimerisation of the fully folded and fully oxidised HA monomer is thought to occur in the endoplasmic reticulum and ERGIC compartment, following dissociation of HA from calnexin. Trimerisation is generally thought to be the final step in HA maturation occurring in the endoplasmic reticulum before transport to the Golgi apparatus, although Yewdell et al (1988) provide data suggesing that trimerisation may occur within the Golgi.
48. Association of  NA into rafts: Glycosylated NA Tetramer [Golgi membrane] [Golgi membrane] + Lipid Raft [Golgi membrane] [Golgi membrane] => Gycosylated NA Tetramer:Lipid Raft [Golgi membrane] [Golgi membrane]
   Influenza virus buds preferentially from lipid rafts (Scheiffele et al, 1999). NA protein individually accumulates at, and is selectively incorporated into rafts (Kundu et al., 1996). The signals for raft association lie within the transmembranse domain (TMD), (Barman et al., 2001, Barman et al., 2004), and raft association of NA has been shown to be essential for efficient virus replication. This is believed to be due to a requirement for a concentration of NA at specific areas of the plasma membrane to support a level of NA incorporation into budding particles sufficient to allow for efficient virus release (Barman et al., 2004).
49. Association of NP into rafts: NP [Golgi membrane] [Golgi membrane] + Lipid Raft [Golgi membrane] [Golgi membrane] => NP:Lipid Raft [Golgi membrane] [Golgi membrane]
   There is evidence that NP alone is intrinsically targeted to the apical plasma membrane and associates with lipid rafts in a cholesterol-dependent manner, which suggests that RNPs could reach the assembly site independently of the other viral components.
50. Transport of processed viral proteins to the cell membrane: NP:Lipid Raft [Golgi membrane] [Golgi membrane] + Gycosylated NA Tetramer:Lipid Raft [Golgi membrane] [Golgi membrane] + Glycosylated, palmitylated and folded HA trimer:Lipid Raft Complex [Golgi membrane] [Golgi membrane] + palmitylated M2 Tetramer [Golgi membrane] [Golgi membrane] => Glycosylated, palmitylated and folded HA trimer:Lipid Raft Complex [plasma membrane] [plasma membrane] + palmitylated M2 Tetramer [plasma membrane] [plasma membrane] + Gycosylated NA Tetramer:Lipid Raft [plasma membrane] [plasma membrane] + NP:Lipid Raft [plasma membrane] [plasma membrane]
   Once processed, the viral proteins are transported from the golgi apparatus to the plasma membrane.
51. Neuraminidase (NA) synthesis: (nothing) => NA [endoplasmic reticulum membrane] [endoplasmic reticulum membrane]
   The integral membrane protein NA is synthesized on membrane-bound ribosomes and subsequently transported across the ER where it is folded and glycosylated. Subsequently NA is assembled into a tetramer.
52. Assembly of NA tetramers: 4 Glycosylated NA [endoplasmic reticulum membrane] [endoplasmic reticulum membrane] => Glycosylated NA Tetramer [endoplasmic reticulum membrane] [endoplasmic reticulum membrane]
   Tetramerisation of the NA occurs in the ER following an initial dimerisation step. Tetramerisation is believed to be dependant on glycosylation of the NA molecules
53. Hemagglutinin (HA) protein synthesis: (nothing) => HA [endoplasmic reticulum membrane] [endoplasmic reticulum membrane]
   The integral membrane protein HA is synthesized on membrane-bound ribosomes and subsequently transported across the endoplasmic reticulum, where it is folded, glycosylated, and assembled into a trimer.
54. M2 protein synthesis: (nothing) => M2 [endoplasmic reticulum membrane] [endoplasmic reticulum membrane]
   The integral membrane protein M2 is synthesized on membrane-bound ribosomes and subsequently transported across the ER, where it is folded and assembled into a tetramer.
55. Palmitoylation of cysteine residues on HA in the cis-Golgi network: Glycosylated and folded HA trimer [Golgi membrane] [Golgi membrane] => Glycosylated, palmitylated and folded HA trimer [Golgi membrane] [Golgi membrane]
   The hemagglutinin of influenza virus is palmitoylated with long-chain fatty acids.Palmitoylation of HA is believed to occur in the cis golgi network (Veit 1993), shortly after trimerisation of the molecule, and before cleavage of the HA into HA1 and HA2. HA is palmitoylated through thioester linkages at three cysteine residues located in the cytoplasmic domain and at the carboxy-terminal end of the transmembrane region. Lack of acylation has no obvious influence on the biological activities of HA.
56. Palmitoylation of cysteine residues on M2 in the cis-golgi network: M2 Tetramer [Golgi membrane] [Golgi membrane] => palmitylated M2 Tetramer [Golgi membrane] [Golgi membrane]
   Palmitoylation of influenza A M2 occurs in the ER, or cis golgi network, following tetramerisation. The palmitoylation reaction proceeds via a labile thioester type bond at a specific residue of M2 (Sugrue et al., 1990).
57. Association of HA into rafts: Glycosylated, palmitylated and folded HA trimer [Golgi membrane] [Golgi membrane] + Lipid Raft [Golgi membrane] [Golgi membrane] => Glycosylated, palmitylated and folded HA trimer:Lipid Raft Complex [Golgi membrane] [Golgi membrane]
   Influenza virus buds preferentially from lipid rafts (Scheiffele et al, 1999). NA protein individually accumulates at, and is selectively incorporated into rafts (Kundu et al., 1996). The signals for raft association lie within the transmembranse domain (TMD), (Barman et al., 2001, Barman et al., 2004), and raft association of NA has been shown to be essential for efficient virus replication. This is believed to be due to a requirement for a concentration of NA at specific areas of the plasma membrane to support a level of NA incorporation into budding particles sufficient to allow for efficient virus release (Barman et al., 2004).
58. Accumulation of M1 at the inner leaflet of the lipid bilayer: M1 [cytosol] [cytosol] => M1 [plasma membrane] [plasma membrane]
   There is evidence for the association of M1 with lipid rafts in influenza infected cells, whereas M1 expressed alone remains soluble (Ali et al., 2000; Zhang and Lamb, 1996), suggesting association of M1 with other viral proteins in targetting to the cell membrane. Coexpression of HA and NA together with M1 has been shown to promote raft association of M1. This association requires the TMD and cytoplasmic tails of HA and NA (Ali et al, 2000; Zhang et al, 2000). This is consistent with M1 becoming associated with HA and NA during their passage through the exocytic pathway to raft domains in the apical membrane. alternatively M1 may use the cytoskeleton to reach the virus assembly site, as M1 interacts with cytoskeletal components (Alvalos et al., 1997). The M1 interaction depends on the pre